Alterations in expression of L-arginine/NO pathway enzymes in inflamed and quiescent tissue from patients with Crohn’s disease as compared to normal small bowel tissue derived from patients with ulcerative colitis
Transcriptional and Metabolomic Analysis of L-Arginine/Nitric Oxide Pathway in Inflammatory Bowel Disease and Its Association with Local Inflammatory and Angiogenic Response: Preliminary Findings. Małgorzata Krzystek-Korpacka, et al. Int J Mol Sci. 2020 Mar;21(5):1641. PMC7084352, Figure 3

Alterations in expression of L-arginine/NO pathway enzymes in inflamed and quiescent tissue from patients with Crohn’s disease as compared to normal small bowel tissue derived from patients with ulcerative colitis. Changes observed in inflamed small bowel are marked by red arrows and changes observed in quiescent small bowel by blue arrows. Pathway players analyzed in the current study are written in black: metabolites in straight font and enzymes in italics. Inhibition is marked as T-arrows (as a dashed line if the effect is weak). PRMT, arginine N-methyltransferase; PM, plasma membrane; CATs, cationic amino acid transporters; DDAH, dimethylarginine dimethylaminohydrolase; DMA, dimethylamine; ADMA, asymmetric dimethylarginine; SDMA, symmetric dimethylarginine; NOS, nitric oxide synthase; NO, nitric oxide; ARG, arginase; ODC, ornithine decarboxylase; protein-CH3, methylated proteins.

Possible Homo sapiens genes, matched automatically to the figure's text: PRMT1, PRMT2, PRMT5, DDAH1, DDAH2, NOS2, ARG1, ODC1
